Reaction: 2 H(+) (MNXM1) + glutathione (MNXM490899) + sulfite (MNXM726339) = S-sulfanylglutathione (MNXM2032) + O2 (MNXM735438) + H2O (WATER)
Mass and charge balanced.

The same reaction in each source database:
- KEGG: S-Sulfanylglutathione + Oxygen + H2O <=> Glutathione + Sulfite
- MetaCyc: S-sulfanylglutathione + dioxygen + H2O => glutathione + sulfite + 2 H+
- Rhea: S-sulfanylglutathione + O2 + H2O = sulfite + glutathione + 2 H(+)
- SABIO-RK: H2O + O2 + S-Sulfanylglutathione = 2 H+ + Reduced glutathione + Sulfite
- ModelSEED: H2O + O2 + S-Sulfanylglutathione = GSH + H+ + Sulfite

Names: S-sulfanylglutathione:oxygen oxidoreductase; R08678; S-sulfanylglutathione dioxygenase; persulfide dioxygenase
EC numbers: 1.13.11.18 (persulfide dioxygenase)
Source identifiers: KEGG R08678, MetaCyc RXN-13161, Rhea 12981, SABIO-RK 15159, ModelSEED rxn14050
MetaNetX MNXR112193
